PITX2-MLL4-ASH2L-RBBP5-PTIP complex
Homo sapiens, CORUM

Functions: regulation of cell differentiation
Cell line: HEK 293 cells
Purification: coimmunoprecipitation
Reference: PMID 24486544

Subunits (5):
- RBBP5 (RB binding protein 5, histone lysine methyltransferase complex subunit): Retinoblastoma-binding protein 5
- KMT2D (lysine methyltransferase 2D): Histone-lysine N-methyltransferase 2D
- PAXIP1 (PAX interacting protein 1): PAX-interacting protein 1
- ASH2L (ASH2 like, histone lysine methyltransferase complex subunit): Set1/Ash2 histone methyltransferase complex subunit ASH2
- PITX2 (paired like homeodomain 2): Pituitary homeobox 2
